Reaction: 2-N-acetamidomethylphosphonate (MNXM114589) + ATP (MNXM3) = alpha-D-ribose 1-(acetamidomethylphosphonate) 5-triphosphate (MNXM164514) + adenine (MNXM168)
Mass and charge balanced.
Compounds:
- 2-N-acetamidomethylphosphonate (MNXM114589; chebi:134093), C3H7NO4P, charge -1, SMILES CC(=O)NCP(=O)([O-])O
- ATP (MNXM3; chebi:30616), C10H12N5O13P3, charge -4, SMILES NC1=NC=NC2=C1N=CN2[C@@H]1O[C@H](COP(=O)([O-])OP(=O)([O-])OP(=O)([O-])[O-])[C@@H](O)[C@H]1O
- alpha-D-ribose 1-(acetamidomethylphosphonate) 5-triphosphate (MNXM164514; metacycM:CPD-19235), C8H14NO17P4, charge -5, SMILES CC(=O)NCP(=O)([O-])O[C@H]1O[C@H](COP(=O)([O-])OP(=O)([O-])OP(=O)([O-])[O-])[C@@H](O)[C@H]1O
- adenine (MNXM168; chebi:16708), C5H5N5, charge 0, SMILES NC1=C2N=CNC2=NC=N1

The same reaction in each source database:
- MetaCyc: (acetamidomethyl)phosphonate + ATP => alpha-D-ribose 1-(acetamidomethylphosphonate) 5-triphosphate + adenine
- ModelSEED: ATP + (acetamidomethyl)phosphonate = Adenine + 5-triphospho-alpha-D-ribosyl-1-(2-N-acetamidomethylphosphonate)

Names: alpha-D-ribose 1-methylphosphonate 5-triphosphate synthase
EC numbers: 2.7.8.37 (alpha-D-ribose 1-methylphosphonate 5-triphosphate synthase)
Source identifiers: MetaCyc RXN-17954, ModelSEED rxn44549
MetaNetX MNXR121294
